Reaction class: C1b-C2b:*-*:C1b+C1c-C1b+C2b; C1c-C2b:C2b-*:C1b+O2a-C2b+O2a; C2b-C2b:C1c+*-*+O2a:C2b-C2b; O2a-O2a:O1a+*-*+C2b:C1c-C2b
KEGG reaction class RC02103 (atom-type changes at the reaction centre, the different atoms and the matched atoms)

[Substrate-product pairs]
* 9(S)-HPODE / Colneleate
* Colnelenic acid / 9(S)-HPOT

[Reactions]
* 9(S)-HPOT <=> Colnelenic acid + H2O (R07867)
* 9(S)-HPODE <=> Colneleate + H2O (R09699)

[Pathways]
* alpha-Linolenic acid metabolism (rn00592)
* Biosynthesis of secondary metabolites (rn01110)
